Candidate Homo sapiens genes, from OCR of the figure and alias matching: TLR4, IRAK1, TRAF6

Caption: miR-146a-5p and miR-155-5p mechanism of action under normal conditions and early stages of inflammation (, , ). During the early stages of inflammation in GVHD, the TLR and Janus Kinase (JAK)-STAT1 pathway are activated by LPS and IFN-γ, respectively. Under such conditions, miR-146a-5p and miR-155-5p have reduced expression levels. This results in minor alterations of the mRNA target levels and may therefore represent subclinical early inflammatory GVHD.
Paper: miR-146a and miR-155 Expression Levels in Acute Graft-Versus-Host Disease Incidence. Sadaf Atarod, et al. Front Immunol. 2016;7:56. PMC4782155, F3
Pathway figure: miR-146a-5p and miR-155-5p mechanism of action under normal conditions and early stages of inflammation (, , )
